testosterone 17-glucosiduronic acid (Homo sapiens): relations recorded in Recon X
Pathway Commons derived these pairs by rule from the database's reactions. Any PMIDs belong to those reactions, and may not test the pair.

testosterone 17-glucosiduronic acid is produced from UDP-alpha-D-glucuronate(3-) [PMID 9295054, 11300766, 15117964]; testosterone [PMID 9295054, 11300766, 15117964].